CDP-diacylglycerol:choline O-phosphatidyltransferase
KEGG reaction R05794

## Equation
CDP-diacylglycerol + Choline <=> CMP + Phosphatidylcholine

## Compounds
* CMP (C00055, C9H14N3O8P)
* Choline (C00114, C5H14NO)
* Phosphatidylcholine (C00157, C10H18NO8PR2)
* CDP-diacylglycerol (C00269, C14H19N3O15P2R2)

## Substrate-product pairs
* CMP / CDP-diacylglycerol (RC00002)
* Choline / Phosphatidylcholine (RC00017)
* Phosphatidylcholine / CDP-diacylglycerol (RC02795)

## Pathways
* Glycerophospholipid metabolism (map00564)
* Biosynthesis of secondary metabolites (map01110)

## Enzymes
* phosphatidylcholine synthase (EC 2.7.8.24)

## Orthologs
* phosphatidylcholine synthase (pcs, K01004)

## Cross-references
* RHEA: 14600
